# 3'-hydroxyechinenone,reduced ferredoxin [iron-sulfur] cluster:oxygen 3-oxidoreductase
KEGG reaction R07569

Equation:
3'-Hydroxyechinenone + 2 Reduced ferredoxin + H+ + Oxygen <=> Adonixanthin + 2 Oxidized ferredoxin + H2O

Compounds:
H2O (C00001, H2O)
Oxygen (C00007, O2)
H+ (C00080, H)
Reduced ferredoxin (C00138)
Oxidized ferredoxin (C00139)
3'-Hydroxyechinenone (C15965, C40H54O2)
Adonixanthin (C15968, C40H54O3)

Substrate-product pairs:
3'-Hydroxyechinenone / Adonixanthin (RC00704)

Pathways:
Carotenoid biosynthesis (map00906)
Biosynthesis of secondary metabolites (map01110)

Enzymes:
beta-carotene 3-hydroxylase (EC 1.14.15.24)

Orthologs:
beta-carotene 3-hydroxylase (crtZ, K15746): Arabidopsis BETA-OHASE_1, BETA-OHASE_2
beta-carotene 4-ketolase/3-hydroxylase (CRTS, ASY, K23037)

Comment:
beta-carotene hydroxylase(crtZ)
